# PDGF receptor beta - PDGF-CC complex
Organism: Homo sapiens
Complex Portal accession: CPX-2891
Also called: PDGFRB-PDGFC heterotetramer; PDGFRB-PDGFC complex; PDGFR beta - PDGF-CC heterotetramer; PDGFR beta - PDGF-CC complex; PDGF receptor beta - PDGF-CC heterotetramer
Assembly: Heterotetramer

Platelet-derived growth factor (PDGF) receptors beta (PDGFRbeta) that is activated by its bound ligand, PDGF C-chain. PDGFRbeta is a tyrosine-protein kinase that acts as a cell-surface receptor for PDGFC, and its related B- and D-chains, PDGFB (P01127) and PDGFD (Q9GZP0). It autophosphorylates on multiple tyrosines upon ligand binding initiating several signalling cascades and phosphorylation of downstream targets. Is a potent mitogen for cells of mesenchymal origin. Plays an essential role in the regulation of embryonic development, cell proliferation, cell migration, survival and chemotaxis. Required for normal skeleton formation during embryonic development, especially for normal development of the craniofacial skeleton and for normal development of the palate. Required for normal skin morphogenesis during embryonic development. Plays an important role in wound healing, where it appears to be involved in three stages: inflammation, proliferation and remodeling. Plays an important role in angiogenesis and blood vessel development. Involved in fibrotic processes, in which transformation of interstitial fibroblasts into myofibroblasts plus collagen deposition occurs. The CUB domain has mitogenic activity in coronary artery smooth muscle cells, suggesting a role beyond the maintenance of the latency of the PDGF domain. In the nucleus, PDGFC seems to have additional function.

Properties: Heterotetramer, consisting of a dimeric ligand, PDGF-CC (CPX-2879), and a receptor, PDGFRbeta, that dimerises upon ligand binding.

Gene Ontology: platelet-derived growth factor receptor binding (GO:0005161); platelet-derived growth factor receptor-beta signaling pathway (GO:0035791); growth factor activity (GO:0008083); platelet-derived growth factor receptor-ligand complex (GO:1990270); platelet-derived growth factor beta-receptor activity (GO:0005019); peptidyl-tyrosine autophosphorylation (GO:0038083)

Components:
PDGFRB (Platelet-derived growth factor receptor beta, UniProt P09619), 2 copies
PDGFC (Platelet-derived growth factor C, UniProt Q9NRA1), 2 copies

Disease: Myeloid neoplasms associated with eosinophilia and abnormality of PDGFRA, PDGFRB or FGFR1 [MONDO:0015688]; Infantile myofibromatosis (IM) [MONDO:0016824]: a rare benign soft tissue tumor characterized by the development of nodules in the skin, striated muscles, bones, and in exceptional cases, visceral organs, leading to a broad spectrum of clinical symptoms. IM contains myofibroblasts.; Bilateral striopallidodentate calcinosis (Idiopathic basal ganglia calcification) [MONDO:0008947]: Bilateral striopallidodentate calcinosis (BSPDC, also erroneously called Fahr disease) is characterized by the accumulation of calcium deposits in different brain regions, particularly the basal ganglia and dentate nucleus, and is often associated with neurodegeneration.
EC: 2.7.10.1
Evidence: physical interaction evidence used in manual assertion (ECO:0000353); intact:EBI-15499420
References: PMID 15207811